A mathematical model (cellular organisms)

Compartments: compartment (size 1) GO:0005623

Species
- MKKK: symbol species_0; initial 1000; UniProt P04049 RAF1
- MKKK_P: symbol species_1; initial 0; UniProt P04049 RAF1; KEGG C00562
- MKK: symbol species_2; initial 4000; UniProt Q02750 MAP2K1
- MKK_P: symbol species_3; initial 0; UniProt Q02750 MAP2K1; KEGG C00562
- MKK_PP: symbol species_4; initial 0; UniProt Q02750 MAP2K1; KEGG C00562
- M: symbol species_5; initial 1000; UniProt P28482 MAPK1
- M_P: symbol species_6; initial 0; UniProt P28482 MAPK1; KEGG C00562
- M_PP: symbol species_7; initial 0; UniProt P28482 MAPK1; KEGG C00562
- P1: symbol species_8; initial 100; UniProt P51452 DUSP3
- P2: symbol species_9; initial 500; UniProt P51452 DUSP3
- P3: symbol species_10; initial 500; UniProt P51452 DUSP3

Reactions
1. 1: MKKK => MKKK_P
   modifiers: M_PP (raises the rate), MKKK
   rate = compartment_0 * function_4_1_1(A, K1, Ka, V1, species_0, species_7)
   with A = 100, K1 = 15, Ka = 500, V1 = 6
   GO:0016310
2. 3: MKK => MKK_P
   modifiers: MKKK_P (raises the rate), MKK_P, M_PP (lowers the rate), MKK
   rate = compartment_0 * function_4_3_1(K3, KI, k3, species_1, species_2, species_3, species_7)
   with K3 = 20, KI = 9, k3 = 0.1
   GO:0016310
3. 4: MKK_P => MKK_PP
   modifiers: MKKK_P (raises the rate), MKK (lowers the rate), M_PP (lowers the rate), MKK_P
   rate = compartment_0 * function_4_4_1(K4, KI, k4, species_1, species_2, species_3, species_7)
   with K4 = 20, KI = 9, k4 = 0.1
   GO:0016310
4. 7: M => M_P
   modifiers: MKK_PP (raises the rate), M_P, M
   rate = compartment_0 * function_4_7_1(K7, k7, species_4, species_5, species_6)
   with K7 = 20, k7 = 0.1
   GO:0016310
5. 8: M_P => M_PP
   modifiers: MKK_PP (raises the rate), M (lowers the rate), M_P
   rate = compartment_0 * function_4_8_1(K8, k8, species_4, species_5, species_6)
   with K8 = 20, k8 = 0.1
   GO:0016310
6. 2: MKKK_P => MKKK
   modifiers: P1 (raises the rate), MKKK_P
   rate = compartment_0 * function_4_2_1(K2, k2, species_1, species_8)
   with K2 = 100, k2 = 0.1
   GO:0016311
7. 5: MKK_PP => MKK_P
   modifiers: P2 (raises the rate), MKK_P, MKK_PP
   rate = compartment_0 * function_4_5_1(K5, k5, species_3, species_4, species_9)
   with K5 = 20, k5 = 0.02
   GO:0016311
8. 6: MKK_P => MKK
   modifiers: P2 (raises the rate), MKK_PP (lowers the rate), MKK_P
   rate = compartment_0 * function_4_6_1(K6, k6, species_3, species_4, species_9)
   with K6 = 20, k6 = 0.02
   GO:0016311
9. 9: M_PP => M_P
   modifiers: P3 (raises the rate), M_P, M, M_PP
   rate = compartment_0 * function_4_9_1(K9, k9, species_10, species_6, species_7)
   with K9 = 20, k9 = 0.02
   GO:0016311
10. 10: M_P => M
   modifiers: P3 (raises the rate), M_PP (lowers the rate), M, M_P
   rate = compartment_0 * function_4_10_1(K10, k10, species_10, species_6, species_7)
   with K10 = 20, k10 = 0.02
   GO:0016311

Functions
- function_4_1_1(A, K1, Ka, V1, species_0, species_7) = V1 * species_0 / K1 / (1 + species_0 / K1) * (1 + A * species_7 / Ka) / (1 + species_7 / Ka)
- function_4_3_1(K3, KI, k3, species_1, species_2, species_3, species_7) = k3 * species_1 * species_2 / K3 / ((1 + species_2 / K3 + species_3 / K3) * (1 + species_7 / KI))
- function_4_4_1(K4, KI, k4, species_1, species_2, species_3, species_7) = k4 * species_1 * species_3 / K4 / ((1 + species_2 / K4 + species_3 / K4) * (1 + species_7 / KI))
- function_4_7_1(K7, k7, species_4, species_5, species_6) = k7 * species_4 * species_5 / K7 / (1 + species_5 / K7 + species_6 / K7)
- function_4_8_1(K8, k8, species_4, species_5, species_6) = k8 * species_4 * species_6 / K8 / (1 + species_5 / K8 + species_6 / K8)
- function_4_2_1(K2, k2, species_1, species_8) = k2 * species_8 * species_1 / K2 / (1 + species_1 / K2)
- function_4_5_1(K5, k5, species_3, species_4, species_9) = k5 * species_9 * species_4 / K5 / (1 + species_4 / K5 + species_3 / K5)
- function_4_6_1(K6, k6, species_3, species_4, species_9) = k6 * species_9 * species_3 / K6 / (1 + species_4 / K6 + species_3 / K6)
- function_4_9_1(K9, k9, species_10, species_6, species_7) = k9 * species_10 * species_7 / K9 / (1 + species_7 / K9 + species_6 / K9)
- function_4_10_1(K10, k10, species_10, species_6, species_7) = k10 * species_10 * species_6 / K10 / (1 + species_7 / K10 + species_6 / K10)

This is Sarma2012 - Oscillations in MAPK cascade (S2) (BioModels BIOMD0000000441).

Organism: cellular organisms
Publication: PMID 22694947
Annotated as: GO:0000165

Sarma2012 - Oscillations in MAPK cascade (S2)
Two plausible designs (S1 and S2) of coupled positive and negative feedback loops of MAPK cascade has been described in this paper. This model corresponds to model S2 that comprises negative feedback from MK-PP to MKK_PP layer coupled to positive feedback from MK-PP to MKKK-P layer.
This model is described in the article:
Oscillations in MAPK cascade triggered by two distinct designs of coupled positive and negative feedback loops.
Sarma U, Ghosh I.
BMC Res Notes. 2012 Jun 13;5:287.
Abstract:
BACKGROUND:
Feedback loops, both positive and negative are embedded in the Mitogen Activated Protein Kinase (MAPK) cascade. In the three layer MAPK cascade, both feedback loops originate from the terminal layer and their sites of action are either of the two upstream layers. Recent studies have shown that the cascade uses coupled positive and negative feedback loops in generating oscillations. Two plausible designs of coupled positive and negative feedback loops can be elucidated from the literature; in one design the positive feedback precedes the negative feedback in the direction of signal flow and vice-versa in another. But it remains unexplored how the two designs contribute towards triggering oscillations in MAPK cascade. Thus it is also not known how amplitude, frequency, robustness or nature (analogous/digital) of the oscillations would be shaped by these two designs.
RESULTS:
We built two models of MAPK cascade that exhibited oscillations as function of two underlying designs of coupled positive and negative feedback loops. Frequency, amplitude and nature (digital/analogous) of oscillations were found to be differentially determined by each design. It was observed that the positive feedback emerging from an oscillating MAPK cascade and functional in an external signal processing module can trigger oscillations in the target module, provided that the target module satisfy certain parametric requirements. The augmentation of the two models was done to incorporate the nuclear-cytoplasmic shuttling of cascade components followed by induction of a nuclear phosphatase. It revealed that the fate of oscillations in the MAPK cascade is governed by the feedback designs. Oscillations were unaffected due to nuclear compartmentalization owing to one design but were completely abolished in the other case.
CONCLUSION:
The MAPK cascade can utilize two distinct designs of coupled positive and negative feedback loops to trigger oscillations. The amplitude, frequency and robustness of the oscillations in presence or absence of nuclear compartmentalization were differentially determined by two designs of coupled positive and negative feedback loops. A positive feedback from an oscillating MAPK cascade was shown to induce oscillations in an external signal processing module, uncovering a novel regulatory aspect of MAPK signal processing.